Transcription factor: Pax8 (paired box 8)
Species: Mus musculus
Database: TRRUST v2
Content: regulatory links found by sentence-based text mining and checked by hand

Activated targets (3):
- Ncam1 (neural cell adhesion molecule 1): PMID 8071351
- Wt1 (WT1 transcription factor): PMID 8861958, 9336463
- Ret (ret proto-oncogene): PMID 17047028

Repressed targets (1):
- Trp53 (transformation related protein 53): PMID 8521821

Targets, direction not stated (1):
- En2 (engrailed 2): PMID 10640701, 8625814
